Text mining of the figure suggests these Homo sapiens genes: LDHA, PTCRA

Caption: Metabolic pathway for 2,3-BD biosynthesis in Klebsiella sp. (modified, based on Jantama et al., 2015). The crosses represent gene deletions for improving 2,3-BD production. Genes and enzymes: budB, acetolactate synthase; budA, acetolactate decarboxylase; budC, alcohol dehydrogenase; ldhA, lactate dehydrogenase; pflB, pyruvate formate-lyase; pta, phosphate acetyltransferase; ackA, acetate kinase; adhE, alcohol dehydrogenase; aldA, aldehyde dehydrogenase and tdcD, propionate kinase.
Paper: The current strategies and parameters for the enhanced microbial production of 2,3-butanediol. Olivier Hakizimana, et al. Biotechnol Rep (Amst). 2020 Mar;25:e00397. PMC6911977, Fig. 4
Pathway figure: Metabolic pathway for 2,3-BD biosynthesis in Klebsiella sp
